Transcription factor: POU3F2 (POU class 3 homeobox 2)
Organism: Homo sapiens
Source: CollecTRI
Content: signed transcription factor to target gene interactions collected from curated and text-mined resources

Activated targets (4):
- EGR2 (early growth response 2): GEREDB; PMID 16311519
- GNRH1 (gonadotropin releasing hormone 1): SIGNOR, TRRUST; PMID 11875100
- TDO2 (tryptophan 2,3-dioxygenase): GEREDB; PMID 17568567
- PAX3 (paired box 3): ExTRI, GEREDB, TRRUST; PMID 15465489, 16179863, 22290434

Repressed targets (2):
- TYR (tyrosinase): ExTRI, GEREDB, NTNU curated; PMID 7478537
- PDE5A (phosphodiesterase 5A): TRRUST; PMID 21215707

Targets with no sign in the literature, counted as activated by default (24):
- TTF1 (transcription termination factor 1): ExTRI; PMID 23358112
- RB1 (RB transcriptional corepressor 1): ExTRI; PMID 17163992
- TPH2 (tryptophan hydroxylase 2): ExTRI; PMID 17568567
- OXT (oxytocin/neurophysin I prepropeptide): ExTRI; PMID 8713948
- NAIP (NLR family apoptosis inhibitory protein): ExTRI; PMID 11955612
- AVP (arginine vasopressin): ExTRI, GEREDB; PMID 12644309
- HLA-E (major histocompatibility complex, class I, E): ExTRI; PMID 7478537
- MAPK1 (mitogen-activated protein kinase 1): ExTRI; PMID 18628967
- KITLG (KIT ligand): GEREDB; PMID 20337985
- CRH (corticotropin releasing hormone): ExTRI; PMID 12644309
- MITF (melanocyte inducing transcription factor): ExTRI, NTNU curated, SIGNOR, TRRUST; PMID 18628967, 18829533, 22290434, 24062982
- FLG (filaggrin): ExTRI; PMID 20967260
- FOXP2 (forkhead box P2): TRRUST; PMID 23197593
- DLL1 (delta like canonical Notch ligand 1): Pavlidis2021; PMID 17141158
- DDC (dopa decarboxylase): ExTRI, TRRUST; PMID 11311976, 14741405, 9602135
- NES (nestin): ExTRI, GEREDB; PMID 18349072, 18923447, 19147497
- FABP7 (fatty acid binding protein 7): ExTRI, TRRUST; PMID 21771320
- GPX6 (glutathione peroxidase 6): ExTRI, NTNU curated; PMID 9706393
- SGPL1 (sphingosine-1-phosphate lyase 1): ExTRI; PMID 9721210
- NKX2-1 (NK2 homeobox 1): TRRUST; PMID 23358112
- BRAF (B-Raf proto-oncogene, serine/threonine kinase): ExTRI; PMID 15024080
- EGFR (epidermal growth factor receptor): ExTRI; PMID 8024542
- CDH13 (cadherin 13): ExTRI, TRRUST; PMID 23069940
- POU3F2 (POU class 3 homeobox 2): ExTRI; PMID 15024080
